A KEGG ortholog group

Functional classification:
KEGG Orthology (KO) > Brite Hierarchies > Protein families: genetic information processing > Chromosome and associated proteins
Chromosome and associated proteins > Eukaryotic type > Chromatin remodeling factors > Other chromatin remodeling factors

This ortholog is leucine zipper protein 1.
KEGG ortholog K25831
Symbol: LUZP1

Genes in model organisms:
Homo sapiens (human): LUZP1
Mus musculus (house mouse): Luzp1
Rattus norvegicus (rat): Luzp1
Danio rerio (zebrafish): luzp1

References:
Sun DS et al. Identification, molecular characterization, and chromosomal localization of the cDNA encoding a novel leucine zipper motif-containing protein. Genomics 36:54-62 (1996) PMID:8812416
